Reaction: a peptidoglycan with D,D cross-link (S. aureus) (MNXM15409) + H2O (WATER) = a nascent peptidoglycan (S. aureus) (MNXM1562748) + a peptidoglycan internal segment with cleaved pentaglycine bridge (MNXM97689)
Not balanced or not checked.
Compounds:
- a peptidoglycan with D,D cross-link (S. aureus) (MNXM15409; metacycM:CPD-12230), C248H402N55O98P2*3, charge -2, SMILES [*]O[C@@H]1O[C@H](CO)[C@@H](O[C@@H]2O[C@H](CO)[C@@H](O[C@@H]3O[C@H](CO)[C@@H](O[C@@H]4O[C@H](CO)[C@@H](O[*])[C@H](O)[C@H]4NC(C)=O)[C@H](O[C@H](C)C(=O)N[C@@H](C)C(=O)N[C@H](CCC(=O)N[C@@H](CCCCNC(=O)CNC(=O)CNC(=O)CNC(=O)CNC(=O)CNC(=O)[C@@H](C)NC(=O)[C@H](CCCCNC(=O)CNC(=O)CNC(=O)CNC(=O)CNC(=O)C[NH3+])NC(=O)CC[C@@H](NC(=O)[C@H](C)NC(=O)[C@@H](C)O[C@@H]4[C@@H](NC(C)=O)[C@H](O[C@H]5[C@H](O)[C@@H](NC(C)=O)[C@H](O[C@H]6[C@H](O[C@H](C)C(=O)N[C@@H](C)C(=O)N[C@H](CCC(=O)N[C@@H](CCCCNC(=O)CNC(=O)CNC(=O)CNC(=O)CNC(=O)C[NH3+])C(=O)N[C@H](C)C(=O)N[C@H](C)C(=O)[O-])C(N)=O)[C@@H](NC(C)=O)[C@@H](OP(=O)([O-])OP(=O)([O-])OC/C=C(/C)CC/C=C(/C)CC/C=C(/C)CC/C=C(/C)CC/C=C(/C)CC/C=C(/C)CC/C=C(/C)CC/C=C(/C)CC/C=C(\C)CC/C=C(\C)CCC=C(C)C)O[C@@H]6CO)O[C@@H]5CO)O[C@H](CO)[C@H]4O[C@@H]4O[C@H](CO)[C@@H](O[*])[C@H](O)[C@H]4NC(C)=O)C(N)=O)C(=O)N[C@H](C)C(=O)N[C@H](C)C(=O)[O-])C(N)=O)[C@H]3NC(C)=O)[C@H](O)[C@H]2NC(C)=O)[C@H](O[C@H](C)C(=O)N[C@@H](C)C(=O)N[C@H](CCC(=O)N[C@@H](CCCCNC(=O)CNC(=O)CNC(=O)CNC(=O)CNC(=O)C[NH3+])C(=O)N[C@H](C)C(=O)N[C@H](C)C(=O)[O-])C(N)=O)[C@H]1NC(C)=O
- H2O (WATER; mnx:WATER), H2O, charge 0, SMILES [H]O[H]
- a nascent peptidoglycan (S. aureus) (MNXM1562748; metacycM:CPD-24790), C153H249N28O53P2*, charge -2, SMILES [*]O[C@H]1[C@H](O)[C@@H](NC(C)=O)[C@H](O[C@H]2[C@H](O[C@H](C)C(=O)N[C@@H](C)C(=O)N[C@H](CCC(=O)N[C@@H](CCCCNC(=O)CNC(=O)CNC(=O)CNC(=O)CNC(=O)C[NH3+])C(=O)N[C@H](C)C(=O)N[C@H](C)C(=O)[O-])C(N)=O)[C@@H](NC(C)=O)[C@H](O[C@H]3[C@H](O)[C@@H](NC(C)=O)[C@H](O[C@H]4[C@H](O[C@H](C)C(=O)N[C@@H](C)C(=O)N[C@H](CCC(=O)N[C@@H](CCCCNC(=O)CNC(=O)CNC(=O)CNC(=O)CNC(=O)C[NH3+])C(=O)N[C@H](C)C(=O)N[C@H](C)C(=O)[O-])C(N)=O)[C@@H](NC(C)=O)[C@@H](OP(=O)([O-])OP(=O)([O-])OC/C=C(/C)CC/C=C(/C)CC/C=C(/C)CC/C=C(/C)CC/C=C(/C)CC/C=C(/C)CC/C=C(/C)CC/C=C(/C)CC/C=C(\C)CC/C=C(\C)CCC=C(C)C)O[C@@H]4CO)O[C@@H]3CO)O[C@@H]2CO)O[C@@H]1CO
- a peptidoglycan internal segment with cleaved pentaglycine bridge (MNXM97689; metacycM:Peptidoglycan-With-Cle-Pentagly-Bridges), C95H155N27O46*2, charge 0, SMILES [*]O[C@@H]1O[C@H](CO)[C@@H](O[C@@H]2O[C@H](CO)[C@@H](O[C@@H]3O[C@H](CO)[C@@H](O[C@@H]4O[C@H](CO)[C@@H](O[*])[C@H](O)[C@H]4NC(C)=O)[C@H](O[C@H](C)C(=O)N[C@@H](C)C(=O)N[C@H](CCC(=O)N[C@@H](CCCCNC(=O)CNC(=O)CNC(=O)CNC(=O)CNC(=O)C[NH3+])C(=O)N[C@H](C)C(=O)[O-])C(N)=O)[C@H]3NC(C)=O)[C@H](O)[C@H]2NC(C)=O)[C@H](O[C@H](C)C(=O)N[C@@H](C)C(=O)N[C@H](CCC(=O)N[C@@H](CCCCNC(=O)CNC(=O)CNC(=O)CNC(=O)CNC(=O)C[NH3+])C(=O)N[C@H](C)C(=O)N[C@H](C)C(=O)[O-])C(N)=O)[C@H]1NC(C)=O

The same reaction in each source database:
- MetaCyc: H2O + a peptidoglycan with D,D cross-link (S. aureus) => a nascent peptidoglycan (S. aureus) + a peptidoglycan internal segment with cleaved pentaglycine bridge

Names: lysostaphin
EC numbers: 3.4.24.75 (lysostaphin)
Source identifiers: MetaCyc 3.4.24.75-RXN
MetaNetX MNXR199307
